m_156_03182016 (BioModels MODEL2204300002): Reactions with no subsystem (part 4 of 6)
Organism: an unnamed organism
966 reactions and 404 genes.

reaction | equation | compartment | EC | gene rule | PMID
UPP3S: Uroporphyrinogen-III synthase | Hydroxymethylbilane => H2O + Uroporphyrinogen III | cytosol | 4.2.1.75 | PROKKA_00903 | -
UPP3MT: Uroporphyrinogen methyltransferase | 2 S-Adenosyl-L-methionine + Uroporphyrinogen III => 2 S-Adenosyl-L-homocysteine + Dihydrosirohydrochlorin + H+ | cytosol | 2.1.1.107 | PROKKA_00187 or PROKKA_01434 | -
SHCHD2: Sirohydrochlorin dehydrogenase (NAD) | Dihydrosirohydrochlorin + Nicotinamide adenine dinucleotide => H+ + Nicotinamide adenine dinucleotide - reduced + Sirohydrochlorin | cytosol | 1.3.1.76 | PROKKA_00187 or PROKKA_01434 | -
SHCHF: Sirohydrochlorin ferrochelatase | Fe2+ + Sirohydrochlorin => 3 H+ + Siroheme | cytosol | 4.99.1.4 | PROKKA_00187 or PROKKA_01434 | -
SHCHD3 | Dihydrosirohydrochlorin + Nicotinamide adenine dinucleotide => H+ + Nicotinamide adenine dinucleotide - reduced + Sirohydrochlorin 2 | cytosol | - | PROKKA_00187 | -
SHCHF2 | Fe2+ + Sirohydrochlorin 2 => 2 H+ + Siroheme | cytosol | - | PROKKA_00187 | -
UPPDC1: Uroporphyrinogen decarboxylase (uroporphyrinogen III) | 4 H+ + Uroporphyrinogen III => 4 CO2 + Coproporphyrinogen III | cytosol | 4.1.1.37 | PROKKA_00898 | -
CPPPGO: Coproporphyrinogen oxidase (O2 required) | Coproporphyrinogen III + 2 H+ + O2 => 2 CO2 + 2 H2O + Protoporphyrinogen IX | cytosol | 1.3.3.3 | PROKKA_01372 | -
PPPGO: Protoporphyrinogen oxidase (aerobic) | 1.5 O2 + Protoporphyrinogen IX => 3 H2O + Protoporphyrin | cytosol | 1.3.3.4 | PROKKA_00899 or PROKKA_01269 or PROKKA_01577 | -
FCLT: Ferrochelatase | Fe2+ + Protoporphyrin => 2 H+ + Protoheme | cytosol | 4.99.1.1 | PROKKA_00901 | -
LEUTA: Leucine transaminase | 2-Oxoglutarate + L-Leucine <=> 4-Methyl-2-oxopentanoate + L-Glutamate | cytosol | 2.6.1.42, 2.6.1.6, 2.6.1.67 | PROKKA_01503 | -
OHPBAT: O-Phospho-4-hydroxy-L-threonine:2-oxoglutarate aminotransferase | L-Glutamate + 2-Oxo-3-hydroxy-4-phosphobutanoate <=> 2-Oxoglutarate + O-Phospho-4-hydroxy-L-threonine | cytosol | 2.6.1.52 | - | -
ABTA: 4-aminobutyrate transaminase | 4-Aminobutanoate + 2-Oxoglutarate => L-Glutamate + Succinic semialdehyde | cytosol | 2.6.1.19 | PROKKA_01265 | -
PHETA1: Phenylalanine transaminase | 2-Oxoglutarate + L-Phenylalanine <=> L-Glutamate + Phenylpyruvate | cytosol | 2.6.1.1, 2.6.1.5, 2.6.1.57 | PROKKA_02011 | -
TYRTA: Tyrosine transaminase | 2-Oxoglutarate + L-Tyrosine <=> 3-(4-Hydroxyphenyl)pyruvate + L-Glutamate | cytosol | 2.6.1.1, 2.6.1.5, 2.6.1.57 | PROKKA_02011 | -
VALTA: Valine transaminase | 2-Oxoglutarate + L-Valine <=> 3-Methyl-2-oxobutanoate + L-Glutamate | cytosol | 2.6.1.42, 2.6.1.6 | PROKKA_01503 | -
OIVD2: 2-oxoisovalerate dehydrogenase (acylating; 3-methyl-2-oxobutanoate) | 3-Methyl-2-oxobutanoate + Coenzyme A + Nicotinamide adenine dinucleotide => CO2 + Nicotinamide adenine dinucleotide - reduced + Isobutyryl-CoA | cytosol | 1.2.1.25 | PROKKA_01012 | -
AKGDH: 2-Oxogluterate dehydrogenase | 2-Oxoglutarate + Coenzyme A + Nicotinamide adenine dinucleotide => CO2 + Nicotinamide adenine dinucleotide - reduced + Succinyl-CoA | cytosol | 1.2.1.52, 1.2.4.2, 1.8.1.4 | PROKKA_01012 or PROKKA_01790 | -
GLUSy: Glutamate synthase (NADPH) | 2-Oxoglutarate + L-Glutamine + H+ + Nicotinamide adenine dinucleotide phosphate - reduced => 2 L-Glutamate + Nicotinamide adenine dinucleotide phosphate | cytosol | 1.4.1.13 | PROKKA_01269 | -
OXGDC: 2 oxoglutarate decarboxylase | 2-Oxoglutarate + H+ => CO2 + Succinic semialdehyde | cytosol | 4.1.1.71 | PROKKA_00991 or PROKKA_02065 | -
PTRCTA: Putrescine Transaminase | 2-Oxoglutarate + Putrescine => 4-Aminobutanal + L-Glutamate | cytosol | 2.6.1.29, 2.6.1.82 | - | -
4ABUTD: 4-Aminobutyraldehyde:NAD+ oxidoreductase | 4-Aminobutanal + H2O + Nicotinamide adenine dinucleotide phosphate => 4-Aminobutanoate + 2 H+ + Nicotinamide adenine dinucleotide phosphate - reduced | cytosol | 1.2.1, 1.2.1.3 | PROKKA_01878 | -
ABUTD: Aminobutyraldehyde dehydrogenase | 4-Aminobutanal + H2O + Nicotinamide adenine dinucleotide => 4-Aminobutanoate + 2 H+ + Nicotinamide adenine dinucleotide - reduced | cytosol | 1.2.1.-, 1.2.1.19, 1.2.1.3 | PROKKA_01266 | -
TAUDO: Taurine dioxygenase | 2-Oxoglutarate + O2 + Taurine => Aminoacetaldehyde + CO2 + H+ + Sulfite + Succinate | cytosol | 1.14.11.17 | - | -
ALDD31: Aminoacetaldehyde oxidation | Aminoacetaldehyde + H2O + Nicotinamide adenine dinucleotide => Glycine + 2 H+ + Nicotinamide adenine dinucleotide - reduced | cytosol | - | PROKKA_01878 | -
GCCa: Glycine-cleavage complex | Glycine + H+ + Lipoylprotein => CO2 + S Aminomethyldihydrolipoylprotein | cytosol | 1.4.4.2 | PROKKA_01979 | -
GCCb: Glycine cleavage complex | 5,6,7,8-Tetrahydrofolate + S Aminomethyldihydrolipoylprotein => 5,10-Methylenetetrahydrofolate + Ammonium + Dihydrolipolprotein | cytosol | 2.1.2.10 | PROKKA_01978 | -
GCCc: Glycine-cleavage complex | Nicotinamide adenine dinucleotide + Dihydrolipolprotein => H+ + Nicotinamide adenine dinucleotide - reduced + Lipoylprotein | cytosol | 1.8.1.4 | PROKKA_00137 or PROKKA_01790 | -
GHMT2r: Glycine hydroxymethyltransferase, reversible | L-Serine + 5,6,7,8-Tetrahydrofolate <=> Glycine + H2O + 5,10-Methylenetetrahydrofolate | cytosol | 2.1.2.1 | PROKKA_00244 | -
GLYCL: Glycine Cleavage System | Glycine + Nicotinamide adenine dinucleotide + 5,6,7,8-Tetrahydrofolate => CO2 + 5,10-Methylenetetrahydrofolate + Nicotinamide adenine dinucleotide - reduced + Ammonium | cytosol | 1.4.4.2, 1.8.1.4, 2.1.2.10 | PROKKA_01652 or PROKKA_01978 or PROKKA_01979 or (PROKKA_01652 and PROKKA_01979) or (PROKKA_01790 and PROKKA_01979) or (PROKKA_01652 and PROKKA_01790 and PROKKA_01979) | -
GLYCL_2: GLYCL 2 | CO2 + 5,10-Methylenetetrahydrofolate + Nicotinamide adenine dinucleotide - reduced + Ammonium => Glycine + Nicotinamide adenine dinucleotide + 5,6,7,8-Tetrahydrofolate | cytosol | 1.4.4.2, 1.8.1.4, 2.1.2.10 | PROKKA_01978 | -
PRAGSr: Phosphoribosylglycinamide synthase | ATP + Glycine + 5-Phospho-beta-D-ribosylamine <=> ADP + N1-(5-Phospho-D-ribosyl)glycinamide + H+ + Phosphate | cytosol | 6.3.4.13 | PROKKA_01739 | -
MTHFD: Methylenetetrahydrofolate dehydrogenase (NADP) | 5,10-Methylenetetrahydrofolate + Nicotinamide adenine dinucleotide phosphate <=> 5,10-Methenyltetrahydrofolate + Nicotinamide adenine dinucleotide phosphate - reduced | cytosol | 1.5.1.5 | PROKKA_00243 | -
MTHFC: Methenyltetrahydrofolate cyclohydrolase | H2O + 5,10-Methenyltetrahydrofolate <=> 10-Formyltetrahydrofolate + H+ | cytosol | 1.5.1.15, 3.5.4.9 | PROKKA_00243 or PROKKA_01384 | -
MTHFD2i: Methylenetetrahydrofolate dehydrogenase  NAD | 5,10-Methylenetetrahydrofolate + Nicotinamide adenine dinucleotide => 5,10-Methenyltetrahydrofolate + Nicotinamide adenine dinucleotide - reduced | cytosol | 1.5.1.15 | PROKKA_00243 | -
MTHFR3: 5 10 methylenetetrahydrofolatereductase  NADPH | 2 H+ + 5,10-Methylenetetrahydrofolate + Nicotinamide adenine dinucleotide phosphate - reduced => 5-Methyltetrahydrofolate + Nicotinamide adenine dinucleotide phosphate | cytosol | 1.5.1.20 | PROKKA_02275 | -
4HTHRS: 4-Hydroxy-L-threonine synthase | H2O + O-Phospho-4-hydroxy-L-threonine => 4-Hydroxy-L-threonine + Phosphate | cytosol | 4.2.3, 4.2.3.1 | PROKKA_01581 | -
4HTHRK: 4-Hydroxy-L-threonine kinase | 4-Hydroxy-L-threonine + ATP => ADP + H+ + O-Phospho-4-hydroxy-L-threonine | cytosol | 2.7.1 | - | -
TALA: Transaldolase | Glyceraldehyde 3-phosphate + Sedoheptulose 7-phosphate <=> D-Erythrose 4-phosphate + D-Fructose 6-phosphate | cytosol | 2.2.1.2 | PROKKA_01208 | -
E4PD: Erythrose 4-phosphate dehydrogenase | D-Erythrose 4-phosphate + H2O + Nicotinamide adenine dinucleotide <=> 4-Phospho-D-erythronate + 2 H+ + Nicotinamide adenine dinucleotide - reduced | cytosol | 1.2.1.72 | PROKKA_01188 | -
PERD: Erythronate 4-phosphate (4per) dehydrogenase | 4-Phospho-D-erythronate + Nicotinamide adenine dinucleotide <=> H+ + Nicotinamide adenine dinucleotide - reduced + 2-Oxo-3-hydroxy-4-phosphobutanoate | cytosol | 1.1.1.290 | - | -
TKT2: Transketolase | D-Erythrose 4-phosphate + D-Xylulose 5-phosphate <=> D-Fructose 6-phosphate + Glyceraldehyde 3-phosphate | cytosol | 2.2.1.1 | PROKKA_01209 | -
F6PP: D-fructose 6-phosphate phosphatase | D-Fructose 6-phosphate + H2O => D-Fructose + Phosphate | cytosol | - | PROKKA_00218 | -
HEX7: Hexokinase (D-fructose:ATP) | ATP + D-Fructose => ADP + D-Fructose 6-phosphate + H+ | cytosol | 2.7.1.1, 2.7.1.4 | PROKKA_00605 | -
GF6PTA: Glutamine-fructose-6-phosphate transaminase | D-Fructose 6-phosphate + L-Glutamine => D-Glucosamine 6-phosphate + L-Glutamate | cytosol | 2.6.1.16 | PROKKA_00762 | -
PGAMT: Phosphoglucosamine mutase | D-Glucosamine 1-phosphate <=> D-Glucosamine 6-phosphate | cytosol | 5.4.2.10 | PROKKA_00758 | -
MAN6PI: Mannose-6-phosphate isomerase | D-Mannose 6-phosphate <=> D-Fructose 6-phosphate | cytosol | 5.3.1.8 | PROKKA_00236 or PROKKA_01706 | -
PFK: Phosphofructokinase | ATP + D-Fructose 6-phosphate => ADP + D-Fructose 1,6-bisphosphate + H+ | cytosol | 2.7.1.11 | PROKKA_02012 | -
FBP: Fructose-bisphosphatase | D-Fructose 1,6-bisphosphate + H2O => D-Fructose 6-phosphate + Phosphate | cytosol | 3.1.3.11 | PROKKA_00199 or PROKKA_00985 | -
PGI: Glucose-6-phosphate isomerase | D-Glucose 6-phosphate <=> D-Fructose 6-phosphate | cytosol | 5.3.1.9 | PROKKA_00868 | -
XYLI2: Xylose isomerase | D-Glucose <=> D-Fructose | cytosol | 5.3.1.5 | - | -
TKT1: Transketolase | Alpha-D-Ribose 5-phosphate + D-Xylulose 5-phosphate <=> Glyceraldehyde 3-phosphate + Sedoheptulose 7-phosphate | cytosol | 2.2.1.1 | PROKKA_01209 | -
TRPS3: Tryptophan synthase (indoleglycerol phosphate) | C'-(3-Indolyl)-glycerol 3-phosphate => Glyceraldehyde 3-phosphate + Indole | cytosol | 4.1.2.8, 4.2.1.20 | PROKKA_01102 and PROKKA_01103 | -
TRPS2: Tryptophan synthase (indole) | Indole + L-Serine => H2O + L-Tryptophan | cytosol | 4.2.1.122, 4.2.1.20 | PROKKA_01102 and PROKKA_01103 | -
CHORM: Chorismate mutase | Chorismate => Prephenate | cytosol | 5.4.99.5 | PROKKA_00947 | -
PPND: Prephenate dehydrogenase | Nicotinamide adenine dinucleotide + Prephenate => 3-(4-Hydroxyphenyl)pyruvate + CO2 + Nicotinamide adenine dinucleotide - reduced | cytosol | 1.3.1.12 | PROKKA_00947 or PROKKA_01670 | -
PPNDH: Prephenate dehydratase | H+ + Prephenate => CO2 + H2O + Phenylpyruvate | cytosol | 4.2.1.51, 4.2.1.91 | PROKKA_00543 | -
ICHORS: Isochorismate synthase | Chorismate <=> Isochorismate | cytosol | 5.4.4.2 | PROKKA_01787 | -
ICHORT: Isochorismatase | H2O + Isochorismate => 2,3-Dihydro-2,3-dihydroxybenzoate + Pyruvate | cytosol | 3.3.2.1 | PROKKA_01789 | -
DHBD: 2,3-dihydro-2,3-dihydroxybenzoate dehydrogenase | 2,3-Dihydro-2,3-dihydroxybenzoate + Nicotinamide adenine dinucleotide <=> 2,3-Dihydroxybenzoate + H+ + Nicotinamide adenine dinucleotide - reduced | cytosol | 1.3.1.28 | PROKKA_01788 | -
DHBS: 2,3-dihydroxybenzoate adenylate synthase | 2,3-Dihydroxybenzoate + ATP + H+ => (2,3-Dihydroxybenzoyl)adenylate + Diphosphate | cytosol | 2.7.7.58 | PROKKA_02183 | -
ENTCS: Enterochelin synthase | 3 (2,3-Dihydroxybenzoyl)adenylate + 3 L-seryl-AMP => 6 AMP + Enterochelin + 9 H+ | cytosol | - | - | -
ENTERES: Enterochelin Esterase | Enterochelin + 3 H2O => 3 2,3-dihydroxybenzoylserine + 3 H+ | cytosol | 3.1.1 | PROKKA_02184 | -
DHBSH: 2,3-dihydroxybenzoylserine hydrolase | 2,3-dihydroxybenzoylserine + H2O => 2,3-Dihydroxybenzoate + L-Serine | cytosol | - | - | -
LSERDHr: L-serine dehydrogenase | Nicotinamide adenine dinucleotide phosphate + L-Serine <=> 2-Aminomalonate semialdehyde + H+ + Nicotinamide adenine dinucleotide phosphate - reduced | cytosol | 1.1.1.276 | PROKKA_01403 or PROKKA_01437 | -
DSERDHr: D-serine dehydrogenase | Nicotinamide adenine dinucleotide phosphate + D-Serine <=> 2-Aminomalonate semialdehyde + H+ + Nicotinamide adenine dinucleotide phosphate - reduced | cytosol | - | PROKKA_01403 or PROKKA_01437 | -
SERASr: (L-seryl)adenylate synthase | ATP + H+ + L-Serine <=> Diphosphate + L-seryl-AMP | cytosol | - | PROKKA_02181 | -
SERD_L: L-serine deaminase | L-Serine => Ammonium + Pyruvate | cytosol | 4.3.1.15, 4.3.1.17, 4.3.1.19 | PROKKA_00214 or PROKKA_01977 | -
DHBSH_1: 2 3 dihydroxybenzoylserine hydrolase | 2,3-dihydroxybenzoylserine + H2O => 2,3-Dihydroxybenzoate + H+ + L-Serine | cytosol | - | - | -
ENTERGLCT1: Glycosyl transferase | Enterochelin + UDPglucose => H+ + UDP + Enterobactin monoglycosylated | cytosol | - | - | -
ENTERGLCT2: Glycosyl transferase | UDPglucose + Enterobactin monoglycosylated => H+ + UDP + Salmochelin-S4 | cytosol | - | - | -
PABB | Chorismate + Ammonium => 4-amino-4-deoxychorismate + H2O | cytosol | 2.6.1.85 | PROKKA_00591 | -
TRPAS1: Tryptophanase  L cysteine | L-Cysteine + H2O => H+ + Hydrogen sulfide + Ammonium + Pyruvate | cytosol | 4.4.1.1, 4.4.1.28, 4.4.1.8 | PROKKA_01695 | -
RNDR1: Ribonucleoside-diphosphate reductase (ADP) | ADP + Reduced thioredoxin => DADP + H2O + Oxidized thioredoxin | cytosol | 1.17.4.1 | PROKKA_00710 or PROKKA_01393 or PROKKA_02044 | -
RNDR2: Ribonucleoside-diphosphate reductase (GDP) | GDP + Reduced thioredoxin => DGDP + H2O + Oxidized thioredoxin | cytosol | 1.17.4.1 | PROKKA_00710 or PROKKA_01393 or PROKKA_02044 or (PROKKA_01390 and PROKKA_01392) | -
RNDR3: Ribonucleoside-diphosphate reductase (CDP) | CDP + Reduced thioredoxin => DCDP + H2O + Oxidized thioredoxin | cytosol | 1.17.4.1 | PROKKA_00710 or PROKKA_01392 or PROKKA_01393 or PROKKA_02044 or (PROKKA_01390 and PROKKA_01392) | -
RNDR4: Ribonucleoside-diphosphate reductase (UDP) | Reduced thioredoxin + UDP => DUDP + H2O + Oxidized thioredoxin | cytosol | 1.17.4.1 | PROKKA_00710 or PROKKA_01393 or PROKKA_02044 | -
RNTR1: Ribonucleoside triphosphate reductase  ATP | ATP + Reduced thioredoxin => DATP + H2O + Oxidized thioredoxin | cytosol | 1.17.4.2 | PROKKA_02044 | -
RNTR2: Ribonucleoside triphosphate reductase  GTP | GTP + Reduced thioredoxin => DGTP + H2O + Oxidized thioredoxin | cytosol | 1.17.4.2 | PROKKA_02044 | -
RNTR3: Ribonucleoside triphosphate reductase  CTP | CTP + Reduced thioredoxin => DCTP + H2O + Oxidized thioredoxin | cytosol | 1.17.4.2 | PROKKA_02044 | -
RNTR4: Ribonucleoside triphosphate reductase  UTP | Reduced thioredoxin + UTP => DUTP + H2O + Oxidized thioredoxin | cytosol | 1.17.4.2 | PROKKA_02044 | -
THIORDXi: Hydrogen peroxide reductase (thioredoxin) | Hydrogen peroxide + Reduced thioredoxin => 2 H2O + Oxidized thioredoxin | cytosol | 1.11.1.15, 1.11.1.16 | PROKKA_02044 or (PROKKA_00710 and PROKKA_01521) or (PROKKA_01521 and PROKKA_02044) | -
FRD2: Fumarate reductase | Fumarate + Menaquinol 8 => Menaquinone 8 + Succinate | cytosol | - | (PROKKA_00232 and PROKKA_00233 and PROKKA_00234) or (PROKKA_00231 and PROKKA_00232 and PROKKA_00233 and PROKKA_00234) | -
DHORD5: Dihydroorotic acid (menaquinone-8) | (S)-Dihydroorotate + Menaquinone 8 => Menaquinol 8 + Orotate | cytosol | - | PROKKA_01248 | -
DHORD3 | (S)-Dihydroorotate + Menaquinone 6 <=> Orotate + Menaquinol 6 | cytosol | 1.3.3.1 | PROKKA_01248 | -
ORPT: Orotate phosphoribosyltransferase | Orotidine 5'-phosphate + Diphosphate <=> Orotate + 5-Phospho-alpha-D-ribose 1-diphosphate | cytosol | 2.4.2.10 | PROKKA_00586 | -
GLUPRT: Glutamine phosphoribosyldiphosphate amidotransferase | L-Glutamine + H2O + 5-Phospho-alpha-D-ribose 1-diphosphate => L-Glutamate + Diphosphate + 5-Phospho-beta-D-ribosylamine | cytosol | 2.4.2.14 | PROKKA_00028 or PROKKA_01744 | -
GUAPRT: Guanine phosphoribosyltransferase | Guanine + 5-Phospho-alpha-D-ribose 1-diphosphate => GMP + Diphosphate | cytosol | 2.4.2.22, 2.4.2.7, 2.4.2.8 | PROKKA_00003 or PROKKA_00519 | -
GK1: Guanylate kinase (GMP:ATP) | ATP + GMP <=> ADP + GDP | cytosol | 2.7.4.8 | PROKKA_01301 | -
NTD9: 5'-nucleotidase (GMP) | GMP + H2O => Guanosine + Phosphate | cytosol | 3.1.3.5 | PROKKA_02102 | -
GSNK: Guanosine kinase | ATP + Guanosine => ADP + GMP + H+ | cytosol | 2.7.1.73 | - | -
HXPRT: Hypoxanthine phosphoribosyltransferase (Hypoxanthine) | Hypoxanthine + 5-Phospho-alpha-D-ribose 1-diphosphate => IMP + Diphosphate | cytosol | 2.4.2.8 | PROKKA_00519 | -
IMPD: IMP dehydrogenase | H2O + IMP + Nicotinamide adenine dinucleotide => H+ + Nicotinamide adenine dinucleotide - reduced + Xanthosine 5'-phosphate | cytosol | 1.1.1.205 | PROKKA_00779 or (PROKKA_00778 and PROKKA_00779) | -
GMPS2: GMP synthase | ATP + L-Glutamine + H2O + Xanthosine 5'-phosphate => AMP + L-Glutamate + GMP + 2 H+ + Diphosphate | cytosol | 6.3.5.2 | PROKKA_00790 | -
NTD10: 5'-nucleotidase (XMP) | H2O + Xanthosine 5'-phosphate => Phosphate + Xanthosine | cytosol | 3.1.3.5 | PROKKA_02102 | -
NAPRT: NAPRTase | H+ + Nicotinate + 5-Phospho-alpha-D-ribose 1-diphosphate => Nicotinate D-ribonucleotide + Diphosphate | cytosol | 2.4.2.11 | PROKKA_01541 | -
NCTPPRT: Nicotinate phosphoribosyltransferase | Nicotinate D-ribonucleotide + Diphosphate <=> H+ + Nicotinate + 5-Phospho-alpha-D-ribose 1-diphosphate | cytosol | - | PROKKA_01541 | -
PRPPS: Phosphoribosylpyrophosphate synthetase | ATP + Alpha-D-Ribose 5-phosphate <=> AMP + H+ + 5-Phospho-alpha-D-ribose 1-diphosphate | cytosol | 2.7.6.1 | PROKKA_00178 | -
UPPRT: Uracil phosphoribosyltransferase | 5-Phospho-alpha-D-ribose 1-diphosphate + Uracil => Diphosphate + UMP | cytosol | 2.4.2.9 | PROKKA_01309 or PROKKA_01852 | -
UMPK: UMP kinase | ATP + UMP <=> ADP + UDP | cytosol | 2.7.4.14, 2.7.4.22, 2.7.4.4 | PROKKA_00084 or PROKKA_00503 or PROKKA_01669 | -
NNATr: Nicotinate-nucleotide adenylyltransferase | ATP + H+ + Nicotinate D-ribonucleotide <=> Deamino-NAD+ + Diphosphate | cytosol | 2.7.7.1, 2.7.7.18 | PROKKA_01408 | -
NADS1: NAD synthase (nh3) | ATP + Deamino-NAD+ + Ammonium => AMP + H+ + Nicotinamide adenine dinucleotide + Diphosphate | cytosol | 6.3.1.5, 6.3.5.1 | PROKKA_01916 | -
FADMQOR: Menaquinone:FAD oxidoreductase | Flavin adenine dinucleotide reduced + Menaquinone 8 => Flavin adenine dinucleotide oxidized + Menaquinol 8 | cytosol | - | PROKKA_00942 or PROKKA_00943 or (PROKKA_00942 and PROKKA_00943) | -
L_LACD3: L-Lactate dehydrogenase (menaquinone) | L-Lactate + Menaquinone 8 => Menaquinol 8 + Pyruvate | cytosol | 1.1.2.3 | PROKKA_02236 or (PROKKA_00370 and PROKKA_00371) or (PROKKA_00369 and PROKKA_00370 and PROKKA_00371) | -
MDH3: Malate dehydrogenase (menaquinone 8 as acceptor) | L-Malate + Menaquinone 8 => Menaquinol 8 + Oxaloacetate | cytosol | - | PROKKA_01524 | -
PPCK: Phosphoenolpyruvate carboxykinase | ATP + Oxaloacetate => ADP + CO2 + Phosphoenolpyruvate | cytosol | 4.1.1.49 | PROKKA_01711 | -
NADPHQR3: NADPH Quinone Reductase (Menaquinone-8) | H+ + Menaquinone 8 + Nicotinamide adenine dinucleotide phosphate - reduced => Menaquinol 8 + Nicotinamide adenine dinucleotide phosphate | cytosol | - | PROKKA_00611 | -
PHTHS | S-Adenosyl-L-methionine + Nicotinamide adenine dinucleotide phosphate - reduced + Phthiodolone => S-Adenosyl-L-homocysteine + Nicotinamide adenine dinucleotide phosphate + Phthiocerol A | cytosol | - | - | -
EAR80y: Enoyl-[acyl-carrier-protein] reductase (NADPH) (n-C8:0) | H+ + Nicotinamide adenine dinucleotide phosphate - reduced + Trans-Oct-2-enoyl-[acyl-carrier protein] => Nicotinamide adenine dinucleotide phosphate + Octanoyl-ACP (n-C8:0ACP) | cytosol | 2.3.1.86 | - | -
C120SN: Fatty acid biosynthesis (n-C12:0) | Acetoacetyl-ACP + 14 H+ + 4 Malonyl-[acyl-carrier protein] + 10 Nicotinamide adenine dinucleotide phosphate - reduced => 4 Acyl carrier protein + 4 CO2 + Dodecanoyl-ACP (n-C12:0ACP) + 5 H2O + 10 Nicotinamide adenine dinucleotide phosphate | cytosol | - | PROKKA_01090 | -
FA120ACPHi: Fatty-acyl-ACP hydrolase | Dodecanoyl-ACP (n-C12:0ACP) + H2O => Acyl carrier protein + Dodecanoate (n-C12:0) + H+ | cytosol | 3.1.2.21 | PROKKA_02034 | -
KAS16: 3-hydroxy-myristoyl-ACP synthesis | Dodecanoyl-ACP (n-C12:0ACP) + 2 H+ + Malonyl-[acyl-carrier protein] + Nicotinamide adenine dinucleotide phosphate - reduced => (R)-3-Hydroxytetradecanoyl-[acyl-carrier protein] + Acyl carrier protein + CO2 + Nicotinamide adenine dinucleotide phosphate | cytosol | - | PROKKA_01090 or (PROKKA_00112 and PROKKA_01090) | -
C140SN: Fatty acid biosynthesis (n-C14:0) | Acetoacetyl-ACP + 17 H+ + 5 Malonyl-[acyl-carrier protein] + 12 Nicotinamide adenine dinucleotide phosphate - reduced => 5 Acyl carrier protein + 5 CO2 + 6 H2O + Myristoyl-ACP (n-C14:0ACP) + 12 Nicotinamide adenine dinucleotide phosphate | cytosol | - | PROKKA_01090 or PROKKA_01234 | -
AGPAT140: 1-tetradecanoyl-sn-glycerol 3-phosphate O-acyltransferase (n-C14:0) | 1-tetradecanoyl-sn-glycerol 3-phosphate + Myristoyl-ACP (n-C14:0ACP) => Acyl carrier protein + 1,2-ditetradecanoyl-sn-glycerol 3-phosphate | cytosol | 2.3.1.51 | - | -
FA140ACPHi: Fatty-acyl-ACP hydrolase | H2O + Myristoyl-ACP (n-C14:0ACP) => Acyl carrier protein + H+ + Tetradecanoate (n-C14:0) | cytosol | 3.1.2.14 | PROKKA_02034 | -
G3PAT140: Glycerol-3-phosphate acyltransferase (C14:0) | Glycerol 3-phosphate + Myristoyl-ACP (n-C14:0ACP) => 1-tetradecanoyl-sn-glycerol 3-phosphate + Acyl carrier protein | cytosol | 2.3.1.15 | - | -
C160SN: Fatty acid biosynthesis (n-C16:0) | Acetoacetyl-ACP + 20 H+ + 6 Malonyl-[acyl-carrier protein] + 14 Nicotinamide adenine dinucleotide phosphate - reduced => 6 Acyl carrier protein + 6 CO2 + 7 H2O + 14 Nicotinamide adenine dinucleotide phosphate + Palmitoyl-ACP (n-C16:0ACP) | cytosol | - | PROKKA_01090 or PROKKA_01234 | -
AGPAT160: 1-hexadecanoyl-sn-glycerol 3-phosphate O-acyltransferase (n-C16:0) | 1-hexadecanoyl-sn-glycerol 3-phosphate + Palmitoyl-ACP (n-C16:0ACP) => Acyl carrier protein + 1,2-dihexadecanoyl-sn-glycerol 3-phosphate | cytosol | 2.3.1.51 | PROKKA_01644 or PROKKA_02154 | -
FA160ACPHi: Fatty-acyl-ACP hydrolase | H2O + Palmitoyl-ACP (n-C16:0ACP) => Acyl carrier protein + H+ + Hexadecanoate (n-C16:0) | cytosol | 3.1.2.14 | PROKKA_02034 | -
G3PAT160: Glycerol-3-phosphate acyltransferase (C16:0) | Glycerol 3-phosphate + Palmitoyl-ACP (n-C16:0ACP) => 1-hexadecanoyl-sn-glycerol 3-phosphate + Acyl carrier protein | cytosol | 2.3.1.15 | - | -
KAS_HP2: KAS HP2 | 2 H+ + Malonyl-[acyl-carrier protein] + Nicotinamide adenine dinucleotide phosphate - reduced + Palmitoyl-ACP (n-C16:0ACP) => (R)-3-Hydroxyoctadecanoyl-[acyl-carrier protein] + Acyl carrier protein + CO2 + Nicotinamide adenine dinucleotide phosphate | cytosol | - | PROKKA_01234 | -
C180SN | Acetoacetyl-ACP + 23 H+ + 7 Malonyl-[acyl-carrier protein] + 16 Nicotinamide adenine dinucleotide phosphate - reduced => 7 Acyl carrier protein + 7 CO2 + 8 H2O + 16 Nicotinamide adenine dinucleotide phosphate + Octadecanoyl-ACP (n-C18:0ACP) | cytosol | - | PROKKA_01234 | -
AGPAT180: 1-octadecanoyl-sn-glycerol 3-phosphate O-acyltransferase (n-C18:0) | 1-octadecanoyl-sn-glycerol 3-phosphate + Octadecanoyl-ACP (n-C18:0ACP) => Acyl carrier protein + 1,2-dioctadecanoyl-sn-glycerol 3-phosphate | cytosol | 2.3.1.51 | PROKKA_02154 | -
FASC200ACP: Fatty acid biosynthesis (n-C20:0) | 3 H+ + Malonyl-[acyl-carrier protein] + 2 Nicotinamide adenine dinucleotide phosphate - reduced + Octadecanoyl-ACP (n-C18:0ACP) => Acyl carrier protein + CO2 + H2O + 2 Nicotinamide adenine dinucleotide phosphate + Eicosanoyl-ACP (n-C20:0) | cytosol | - | - | -
PREPTHS | 14 H+ + 2 Malonyl-CoA + 2 (S)-Methylmalonyl-CoA + 10 Nicotinamide adenine dinucleotide phosphate - reduced + Eicosanoyl-ACP (n-C20:0) => 2 CO2 + 4 Coenzyme A + 5 H2O + 10 Nicotinamide adenine dinucleotide phosphate + Phthiocerol precursor bound ACP | cytosol | - | PROKKA_01597 | -
PREPHACPH | H2O + Phthiocerol precursor bound ACP => Acyl carrier protein + H+ + Phthiocerol precursor | cytosol | - | - | -
PHTHDLS | H+ + Phthiocerol precursor => CO2 + Phthiodolone | cytosol | - | - | -
G3PAT180: Glycerol-3-phosphate acyltransferase (C18:0) | Glycerol 3-phosphate + Octadecanoyl-ACP (n-C18:0ACP) => 1-octadecanoyl-sn-glycerol 3-phosphate + Acyl carrier protein | cytosol | 2.3.1.15 | - | -
C181SN: Fatty acid biosynthesis (n-C18:1) | Acetoacetyl-ACP + 22 H+ + 7 Malonyl-[acyl-carrier protein] + 15 Nicotinamide adenine dinucleotide phosphate - reduced => 7 Acyl carrier protein + 7 CO2 + 8 H2O + 15 Nicotinamide adenine dinucleotide phosphate + Cis-octadec-11-enoyl-[acyl-carrier protein] (n-C18:1) | cytosol | - | PROKKA_01090 or PROKKA_01234 | -
G3PAT181: Glycerol-3-phosphate acyltransferase (C18:1) | Glycerol 3-phosphate + Cis-octadec-11-enoyl-[acyl-carrier protein] (n-C18:1) => 1-octadec-11-enoyl-sn-glycerol 3-phosphate + Acyl carrier protein | cytosol | 2.3.1.15 | - | -
CBPS: Carbamoyl-phosphate synthase (glutamine-hydrolysing) | 2 ATP + L-Glutamine + H2O + Bicarbonate => 2 ADP + Carbamoyl phosphate + L-Glutamate + 2 H+ + Phosphate | cytosol | 6.3.5.5 | PROKKA_01304 or PROKKA_01305 | -
ASPCT: Aspartate carbamoyltransferase | L-Aspartate + Carbamoyl phosphate => N-Carbamoyl-L-aspartate + H+ + Phosphate | cytosol | 2.1.3.2 | PROKKA_01308 | -
DHORTS: Dihydroorotase | (S)-Dihydroorotate + H2O <=> N-Carbamoyl-L-aspartate + H+ | cytosol | 3.5.2.3 | PROKKA_01307 | -
CTPS2: CTP synthase (glutamine) | ATP + L-Glutamine + H2O + UTP => ADP + CTP + L-Glutamate + 2 H+ + Phosphate | cytosol | 6.3.4.2 | PROKKA_01679 | -
MOCDS: Molybdopterin cytidine dinucleotide synthase | CTP + H+ + Molybdenum cofactor => Molybdopterin cytosine dinucleotide + Diphosphate | cytosol | - | - | -
NTP5: Nucleoside-triphosphatase (CTP) | CTP + H2O => CDP + H+ + Phosphate | cytosol | 3.6.1.15, 3.6.1.5 | PROKKA_00986 | -
NTPP4: Nucleoside triphosphate pyrophosphorylase (ctp) | CTP + H2O => CMP + H+ + Diphosphate | cytosol | 3.6.1.65, 3.6.1.8, 3.6.1.9 | PROKKA_00014 or PROKKA_00228 | -
GLUN: Glutaminase | L-Glutamine + H2O => L-Glutamate + Ammonium | cytosol | 1.4.1.13, 1.4.7.1, 3.5.1.2 | PROKKA_00591 or PROKKA_01401 | -
CYSTL_1: Cystathionine b lyase | H2O + L Cystathionine => L-Homocysteine + Ammonium + Pyruvate | cytosol | - | PROKKA_01695 | -
NADPHQR4: NADPH Quinone Reductase (2-Demethylmenaquinone-8) | 2-Demethylmenaquinone 8 + H+ + Nicotinamide adenine dinucleotide phosphate - reduced => 2-Demethylmenaquinol 8 + Nicotinamide adenine dinucleotide phosphate | cytosol | - | PROKKA_00611 | -
FRD3: Fumarate reductase | 2-Demethylmenaquinol 8 + Fumarate => 2-Demethylmenaquinone 8 + Succinate | cytosol | 1.3.99.1 | (PROKKA_00232 and PROKKA_00233 and PROKKA_00234) or (PROKKA_00231 and PROKKA_00232 and PROKKA_00233 and PROKKA_00234) | -
GALUi: UTP-glucose-1-phosphate uridylyltransferase (irreversible) | D-Glucose 1-phosphate + H+ + UTP => Diphosphate + UDPglucose | cytosol | 2.7.7.64, 2.7.7.9 | PROKKA_00810 | -
UDPG4E: UDPglucose 4-epimerase | UDPglucose <=> UDPgalactose | cytosol | 5.1.3.2 | PROKKA_00881 or PROKKA_01573 | -
UGLT: UDPglucose--hexose-1-phosphate uridylyltransferase | Alpha-D-Galactose 1-phosphate + UDPglucose <=> D-Glucose 1-phosphate + UDPgalactose | cytosol | 2.7.7.12 | - | -
PGMT: Phosphoglucomutase | D-Glucose 1-phosphate <=> D-Glucose 6-phosphate | cytosol | 5.4.2.2, 5.4.2.5, 5.4.2.8 | PROKKA_00758 or PROKKA_01820 | -
G6PDH2r: Glucose 6-phosphate dehydrogenase | D-Glucose 6-phosphate + Nicotinamide adenine dinucleotide phosphate <=> 6-phospho-D-glucono-1,5-lactone + H+ + Nicotinamide adenine dinucleotide phosphate - reduced | cytosol | 1.1.1.363, 1.1.1.49 | PROKKA_01207 | -
PGL: 6-phosphogluconolactonase | 6-phospho-D-glucono-1,5-lactone + H2O => 6-Phospho-D-gluconate + H+ | cytosol | 3.1.1.31 | PROKKA_01205 | -
GND: Phosphogluconate dehydrogenase | 6-Phospho-D-gluconate + Nicotinamide adenine dinucleotide phosphate => CO2 + Nicotinamide adenine dinucleotide phosphate - reduced + D-Ribulose 5-phosphate | cytosol | 1.1.1.351, 1.1.1.44 | PROKKA_02175 | -
DB4PS: 3,4-Dihydroxy-2-butanone-4-phosphate synthase | D-Ribulose 5-phosphate => 3,4-dihydroxy-2-butanone 4-phosphate + Formate + H+ | cytosol | 4.1.99.12 | PROKKA_01096 | -
RBFSa: Riboflavin synthase | 4-(1-D-Ribitylamino)-5-aminouracil + 3,4-dihydroxy-2-butanone 4-phosphate => 6,7-Dimethyl-8-(1-D-ribityl)lumazine + 2 H2O + Phosphate | cytosol | 2.5.1.78, 2.5.1.9 | PROKKA_01097 | -
RBFSb: Riboflavin synthase | 2 6,7-Dimethyl-8-(1-D-ribityl)lumazine => 4-(1-D-Ribitylamino)-5-aminouracil + Riboflavin | cytosol | 2.5.1.9 | PROKKA_01097 | -
FLVR: Flavin reductase | H+ + Nicotinamide adenine dinucleotide phosphate - reduced + Riboflavin => Nicotinamide adenine dinucleotide phosphate + Reduced riboflavin | cytosol | 1.5.1.30, 1.5.1.41 | PROKKA_00554 | -
FEENTERR3: Fe-enterobactin reduction (Fe(III)-unloading) | 2 Fe-enterobactin + Reduced riboflavin => 2 Enterochelin + 2 Fe2+ + 2 H+ + Riboflavin | cytosol | - | - | -
FLVRx: Flavin reductase (NAD) | H+ + Nicotinamide adenine dinucleotide - reduced + Riboflavin => Nicotinamide adenine dinucleotide + Reduced riboflavin | cytosol | 1.5.1.36, 1.5.1.41 | PROKKA_00554 | -